Verapamil
Rhopalosiphum padi, Comparative Toxicogenomics Database, MeSH D014700

Effects on cell and tissue processes:
- Verapamil results in increased response to insecticide, in Tissues (PMID 27110952)
- [Verapamil results in increased response to insecticide] which results in increased susceptibility to Chlorpyrifos, in Tissues (PMID 27110952)
- [Verapamil results in increased response to insecticide] which results in increased susceptibility to imidacloprid, in Tissues (PMID 27110952)
